# Y+LAT1-4F2 heteromeric amino acid transporter complex
Organism: Homo sapiens
Complex Portal accession: CPX-8187
Also called: 4F2hc-Y+LAT1 complex; Y+LAT1-CD98 complex; SLC3A2-SLC7A7 complex

L-type amino acid transporter which catalyses the transmembrane electroneutral antiport of cationic and neutral amino acids, such as phenylalanine, tyrosine, leucine, histidine, methionine, tryptophan, valine, isoleucine and alanine, and also cysteine in a sodium-dependent manner. Asymmetric antiporter, causing the basolateral efflux of cationic amino acids and influx of neutral amino acids together with sodium ions.

Properties: Heteromeric amino acid transporters comprise a heavy subunit (SLC3 family) and a light subunit, (SLC7 family) linked by a disulfide bridge. Heavy subunits are ancillary proteins required for trafficking the holotransporter to the plasma membrane, whereas the light subunits transport amino acids and confer substrate specificity to the heterodimer. Membrane transporters must undergo at least four different structural conformations for transport to occur: the outward open extracellular side, allowing the substrate to bind to the transporter; a closed conformation still facing the extracellular side (outward occluded); a closed conformation facing towards the intracellular side (inward occluded); and, finally, a conformation open towards the intracellular side (inward open) allowing the substrate to be released into the cytosol.

Gene Ontology: transmembrane transporter complex (GO:1902495); neutral L-amino acid transmembrane transporter activity (GO:0015175); amino acid import across plasma membrane (GO:0089718)

Components:
- SLC3A2 (Amino acid transporter heavy chain SLC3A2, UniProt P08195-1)
- SLC7A7 (Y+L amino acid transporter 1, UniProt Q9UM01)

Disease: Lysinuric protein intolerance (LPI) is a very rare inherited multisystem condition caused by distrubance in amino acid metabolism. [ Orphanet : 470 ]
Rhea reactions: RHEA:70831, RHEA:74971, RHEA:74963
Reactome: R-HSA-379424
Evidence: physical interaction evidence used in manual assertion (ECO:0000353); intact:EBI-46442610
References: PMID 9878049, PMID 36830670, PMID 23940088, PMID 11311135